RHEA:29703: L-valine(in) = L-valine(out)

Left side:
- L-valine [L-valine zwitterion] (inside): CHEBI:57762; formula C5H11NO2, charge 0; SMILES CC(C)[C@H]([NH3+])C(=O)[O-]
Right side:
- L-valine [L-valine zwitterion] (outside): CHEBI:57762; formula C5H11NO2, charge 0; SMILES CC(C)[C@H]([NH3+])C(=O)[O-]
Reaction SMILES (left to right): CC(C)[C@H]([NH3+])C(=O)[O-]>>CC(C)[C@H]([NH3+])C(=O)[O-]
Status: approved, transport across a membrane, chemically balanced.
Cross-references: Reactome R-HSA-352103.3; Reactome R-HSA-352107.3; Reactome R-HSA-352191.4; Reactome R-HSA-352232.6; Reactome R-HSA-9672770.5; EcoCyc TRANS-RXN0-269; MetaCyc TRANS-RXN0-269

Enzymes curated in Swiss-Prot (7 proteins, 5 organisms):
- Homo sapiens (Human): SLC43A1, Large neutral amino acids transporter small subunit 3 (O75387; experimental; PMID:12930836); SLC25A44, Solute carrier family 25 member 44 (Q96H78; by similarity)
- Mus musculus (Mouse): Slc25a44, Solute carrier family 25 member 44 (Q8BGF9; curator inference; PMID:31435015); Slc43a1, Large neutral amino acids transporter small subunit 3 (Q8BSM7; experimental; PMID:17322374)
- Arabidopsis thaliana (Mouse-ear cress): CAT1, Cationic amino acid transporter 1 (Q84MA5; physiological direction right-to-left; curator inference; PMID:8618839)
- Escherichia coli (strain K12): yddG, Aromatic amino acid exporter YddG (P46136; curator inference; PMID:27281193)
- Pongo abelii (Sumatran orangutan) (Pongo pygmaeus abelii): SLC25A44, Solute carrier family 25 member 44 (Q5RD67; by similarity)

Literature: PMID:12930836
